Pathway figure: Roles of ROS in the Ras-Raf-MEK-ERK signaling and p38 pathway (Modified from Ref
Paper: Reactive oxygen species: A double-edged sword in oncogenesis. Jin-Shui Pan, et al. World J Gastroenterol. 2009 Apr 14;15(14):1702-1707. PMC2668775, F1

Caption: Roles of ROS in the Ras-Raf-MEK-ERK signaling and p38 pathway (Modified from Ref. 31, with permission).
